Pathway: LPS lipid A biosynthesis
Organism: Streptococcus pyogenes serotype M12 (strain MGAS9429)

Class: Bacterial outer membrane biogenesis

Member: Bifunctional protein GlmU, gene glmU (MGAS9429_Spy0365), UniProt Q1JN46, EC 2.7.7.23, 2.3.1.157
  alpha-D-glucosamine 1-phosphate + acetyl-CoA = N-acetyl-alpha-D-glucosamine 1-phosphate + CoA + H(+) [RHEA:13725]
  N-acetyl-alpha-D-glucosamine 1-phosphate + UTP + H(+) = UDP-N-acetyl-alpha-D-glucosamine + diphosphate [RHEA:13509]
  Cofactors: Mg(2+)
  Location: Cytoplasm
  Evidence for the pathway: by sequence model
